MNXR202877: reaction in the MetaNetX namespace

Reaction: a 5'-end phospho-ribonucleoside in mRNA + diphosphate = a 5'-end triphospho-ribonucleoside in mRNA + H2O
Not balanced or not checked.
Compounds:
- a 5'-end phospho-ribonucleoside in mRNA (MNXM1091138; rheaG:15692)
- diphosphate (MNXM11; chebi:33019), HO7P2, charge -3, SMILES [H]OP(=O)([O-])OP(=O)([O-])[O-]
- a 5'-end triphospho-ribonucleoside in mRNA (MNXM1135063; rheaG:17164)
- H2O (WATER; mnx:WATER), H2O, charge 0, SMILES [H]O[H]

The same reaction in each source database:
- Rhea 78683: a 5'-end triphospho-ribonucleoside in mRNA + H2O = a 5'-end phospho-ribonucleoside in mRNA + diphosphate + H(+)
